Curated chemical-gene interactions, Comparative Toxicogenomics Database
Organism: organism not stated

Interactions in context:
- [CYP1A2 protein results in increased metabolism of 2-amino-1-methyl-6-phenylimidazo(4,5-b)pyridine] which results in increased chemical synthesis of the compound (PMID 17909072)
- [PRL protein co-treated with Aldosterone co-treated with Hydrocortisone] results in increased susceptibility to the compound (PMID 12473729)

Compound: 2-hydroxyamino-1-methyl-6-phenylimidazo(4,5-b)pyridine (MeSH C060533)
